Na(+)(out) + NH4(+)(in) = Na(+)(in) + NH4(+)(out)
Rhea reaction RHEA:76431

Left side:
- Na(+) [sodium(1+)] (outside): CHEBI:29101; formula Na, charge 1; SMILES [Na+]
- NH4(+) [ammonium] (inside): CHEBI:28938; formula H4N, charge 1; SMILES [NH4+]
Right side:
- Na(+) [sodium(1+)] (inside): CHEBI:29101; formula Na, charge 1; SMILES [Na+]
- NH4(+) [ammonium] (outside): CHEBI:28938; formula H4N, charge 1; SMILES [NH4+]
Reaction SMILES (left to right): [Na+].[H][N+]([H])([H])[H]>>[Na+].[H][N+]([H])([H])[H]
Status: approved, transport across a membrane, chemically balanced.

Enzymes curated in Swiss-Prot (3 proteins, 3 organisms):
- Homo sapiens (Human): SLC9A4, Sodium/hydrogen exchanger 4 (Q6AI14; physiological direction left-to-right; by similarity)
- Mus musculus (Mouse): Slc9a4, Sodium/hydrogen exchanger 4 (Q8BUE1; physiological direction left-to-right; curator inference; PMID:20484819)
- Rattus norvegicus (Rat): Slc9a4, Sodium/hydrogen exchanger 4 (P26434; physiological direction left-to-right; by similarity)

Literature: PMID:20484819, PMID:9503331
